hsa-miR-5088-5p
Homo sapiens, miRTarBase

Content: experimentally tested microRNA to target interactions; genes are those of the organism named

Weak evidence from HITS-CLIP, PMID 19536157 (7):
ACOT2, NLGN1, FAM229B, FSCN1, ALDH5A1, DNAAF9, NFASC

Weak evidence from HITS-CLIP, PMID 23313552 (5):
NLK, ZBTB44, MICB, GATAD2B, TNFRSF10B

Weak evidence from HITS-CLIP, PMID 23824327 (11):
LGALSL MMAB UFD1 CABP7 PHF13 ABCC12 SLC35E4 ZNF281 KRTAP5-9 CD300E KPNA5

Weak evidence from PAR-CLIP, PMID 20371350 (3):
- CPNE5 (copine 5)
- LBR (lamin B receptor)
- ZCCHC14 (zinc finger CCHC-type containing 14)

Weak evidence from PAR-CLIP, PMID 21572407 (1):
KLHL15

Weak evidence from PAR-CLIP, PMID 22012620 (4):
- ZNF704 (zinc finger protein 704)
- ANXA11 (annexin A11)
- MARCHF4 (membrane associated ring-CH-type finger 4)
- PLAG1 (PLAG1 zinc finger)

Weak evidence from PAR-CLIP, PMID 22100165 (1):
RPS6KA5

Weak evidence from PAR-CLIP, PMID 23446348 (3):
- CDK2 (cyclin dependent kinase 2)
- CTC1 (CST telomere replication complex component 1)
- SEMA4D (semaphorin 4D)

Weak evidence from PAR-CLIP, PMID 23592263 (14):
AMOTL2, C1QTNF6, DDX6, DUSP7, EMP1, MAP3K9, MARCKSL1, MBD6, NEGR1, PPM1F, TCF21, UBXN2B, XRCC6, ZBTB39

Weak evidence from PAR-CLIP, PMID 26701625 (13):
TRPV2, ARHGDIA, NFIC, GIGYF1, ZNF740, RALY, SEC16A, PLEKHM1, FOSL1, TRAPPC10, C22orf39, REPIN1, TOMM40

Weak evidence from PAR-CLIP, PMID 27292025 (4):
MEAF6 MIEF2 MPHOSPH9 RAB5C
